2 reactions in ModelSEED biochemistry, ordered through shared intermediates.

1. unnamed reaction (rxn42838): L-Tryptophan + D-Ribulose5-phosphate => H2O + Phosphate + Formaldehyde + H+ + Acetol + (2S)-3-(1H-indol-3-yl)-2-isocyanopropanoate. EC 4.1.99.25
2. unnamed reaction (rxn45193): O2 + 2-Oxoglutarate + H+ + (2S)-3-(1H-indol-3-yl)-2-isocyanopropanoate => H2O + 2 CO2 + Succinate + 3-[(E)-2-isocyanoethenyl]-1H-indole. EC 1.14.20.12

These steps belong to the MetaCyc pathway 3-[(E)-2-isocyanoethenyl]-1H-indole biosynthesis.
Classes: Antibiotic Biosynthesis; Secondary Metabolite Biosynthesis